PCA1 (SGD:S000000499)
GO-CAM causal activity model. Organism: Saccharomyces cerevisiae S288C.

Annotated activities:
- PCA1 has P-type cadmium transporter activity [PMID 10743563]
- PCA1 has copper ion binding [PMID 17107946]
- PCA1 acts in cadmium ion transport [PMID 17107946]
- PCA1 acts in transmembrane transport [PMID 17107946]
- PCA1 acts in intracellular monoatomic cation homeostasis [PMID 10743563]
- PCA1 has proteasome binding; input RPN5 [PMID 27226596]
Other statements:
- PCA1 (located in plasma membrane) [PMID 27226596]
- PCA1 (part of proteasome core complex) [PMID 27226596]